Pathway figure: Asian Citrus Psyllid Expression Profiles Suggest Candidatus Liberibacter Asiaticus-Mediated Alteration of Adult Nutrition and Metabolism, and of Nymphal Development and Immunity
Paper: Asian Citrus Psyllid Expression Profiles Suggest Candidatus Liberibacter Asiaticus-Mediated Alteration of Adult Nutrition and Metabolism, and of Nymphal Development and Immunity. Meenal Vyas, et al. PLoS One. 2015;10(6):e0130328. PMC4474670, Fig 7
Text mining of the figure suggests these Homo sapiens genes: MT3, DCPS, DIS3, DDX6, EDC3, EDC4, XRN1, XRN2, RP6, LRP1, DIS3L, CCR4, CNOT3, CNOT4, CNOT2, CNOT9, LSM8, LSM4, LSM2, LSM3, PARN, LSM1, PAN2, PAN3, AR, CA14

Caption: Of the assigned contigs (shaded in green), 17 were differentially expressed either in the nymphs or adults.
